Automatic matches of the figure's words to Homo sapiens gene names (unchecked): ANGPT1, TM7SF2, TIE1, ANGPT2, VPS51, TEK, PTPRB

Caption: Schematic representation of the members of the Ang/Tie signaling pathway, their determining interactions in vascular diseases, and the drug candidates targeting each. Arrows in black demonstrate the vascular stabilizing effects induced by Ang1-induced Tie2 activation. Arrows in red demonstrate the destabilizing vascular effect, caused by Ang2 binding to Tie2 or VE-PTP interaction. Current pharmaceutical approaches include intracellular (razuprotafib) or extracellular (ARP-1536) VE-PTP inhibition, Ang2 blockade (faricimab, nesvacumab, ABTAA, LY3127804) and Tie2 activation (vasculotide, MAN-01, AV-001). Tie1 is also a mediator of the pathway, but not currently targeted
Paper: Targeting the Angiopoietin/Tie Pathway: Prospects for Treatment of Retinal and Respiratory Disorders. Racheal Grace Akwii, et al. Drugs. 2021;81(15):1731-1749. PMC8479497, F1
Pathway figure: Targeting the Angiopoietin/Tie Pathway: Prospects for Treatment of Retinal and Respiratory Disorders
